Reaction: (5Z,8Z,11Z,14Z)-eicosatetraenoate + a reduced two electron carrier + O2 = (7Z,10Z,13Z,16Z)-docosatetraenoate + Acceptor + 2 H2O
Not balanced or not checked.

The same reaction in each source database:
- ModelSEED: O2 + Arachidonate + Donor-H2 = 2 H2O + Adrenic acid + Acceptor

Names: RXN-12779.c

Source identifiers: ModelSEED rxn23175
MetaNetX MNXR176500
